Activation of the IKK-NFKB pathway by radiotherapy and chemotherapy
Sensitization of tumor cells to cancer therapy by molecularly targeted inhibition of the inhibitor of nuclear factor κB kinase. Lijian Shao, et al. Transl Cancer Res. 2012 Aug;1(2):100-108. PMC3432498, F1

Activation of the IKK-NFκB pathway by radiotherapy and chemotherapy. Exposure of cells to IR and chemotherapeutic agents (Chemo) induces DSBs and activates both PARP-1 and ATM. PARP-1 recruits nuclear IKKγ, PIASy and ATM into a complex to facilitate IKKγ sumoylation, phosphorylation, and mono-ubiquitilation. The post-translationally modified IKKγ and activated ATM are then exported from the nucleus to the cytoplasma. In the cytoplasma, ATM functions as a scaffold protein to aid the assembling of the signalosomes consisting of UBC13, TRAF6 and cIAP1 or UBC13, XIAP and ELKS in a stimulus-dependent manner. In the signalosomes, TRAF6 undergoes auto-ubiquitilation to recruit TAK1 and TAB2 into the IKK complex composed of IKKα/β/γ. Alternatively, ELKS is ubiquitilated by XIAP, which in turn promotes the formation of TAB2-TAK1-IKKα/β/γ complexes. The formation of these signalosomes facilitate TAK1 autophosphorylation and IKKβ trans-phosphorylation by TAK1, leading to the activation of IKKβ. The activated IKKβ phosphorylates IκBα to induce its ubiquitilation and then degradation by the 26S proteasome, which releases NFκB (p50/p65) for nuclear translocation to initiate the transcription of NFκB target genes, including those encoded various anti-apoptotic proteins. In addition, activated IKKβ can also phosphorylate Foxo3a and other unknown substrates to regulate the repair of DSBs and other cellular functions in an NFκB-independent manner. Both NFκB-dependent and -independent effects of IKKβ can contribute to tumor resistance to cancer therapy by induction of the expression of anti-apoptotic proteins and promotion of the repair of DNA damage, respectively

Candidate Homo sapiens genes, from OCR of the figure and alias matching: ATM, TRAF6, TAB2
